NMNAT2 (Homo sapiens): relations recorded in PathBank
Pathway Commons derived these pairs by rule from the database's reactions. Any PMIDs belong to those reactions, and may not test the pair.

NMNAT2 catalyses a step that follows the step catalysed by ADCY2; GNAS; MARS1; MAT2A; MAT2B.
NMNAT2 catalyses a step that precedes the step catalysed by ACACA; ADCY2; GCK; GCLC; GCLM; GNAS; MARS1; MAT2A; MAT2B; PFKL; PKLR; PRPS1L1.